ITIM-regulated expression of IDO
Different Partners, Opposite Outcomes: A New Perspective of the Immunobiology of Indoleamine 2,3-Dioxygenase. Ciriana Orabona, et al. Mol Med. 2012;18(1):834-842. PMC3409287, Figure 5

ITIM-regulated expression of IDO. TGF-β and IL-6 regulate IDO expression in a positive and negative fashion, respectively. TGF-β promotes anchoring of SHP-1/2 to phosphorylated IDO ITIMs, initiating a molecular pathway that culminates in de novo synthesis of IDO and amplified tryptophan (TRP) conversion into kynurenine (KYN). This TGF-β–induced mechanism contributes to the maintenance and spreading of immune tolerance (INFECTIOUS TOLERANCE). IL-6 induces SOCS3 and favors its association with IDO, targeting the enzyme for proteasomal degradation. This mechanism, by affecting IDO lifespan, subverts the tolerogenic program of the DC, promoting immune activation (IMMUNITY).

Candidate Homo sapiens genes, from OCR of the figure and alias matching: PTPN6, TGFB1, TGFB2, IL6, TYRP1, TGFB3, PTPN11, SOCS3
